GPR87
Organism: Homo sapiens
Identifier: Q9BY21
Protein name: G protein-coupled receptor 87

Regulation collected from pathway and interaction resources:
AR (Androgen receptor) regulates transcription of GPR87 [HTRIdb; PMID 20610535]
E2F4 (Transcription factor E2F4) regulates transcription of GPR87 [HTRIdb; PMID 17531812]
FOXP3 (Forkhead box protein P3) regulates transcription of GPR87 [HTRIdb; PMID 20554955]
TP53 (Cellular tumor antigen p53) induces transcription of GPR87 [ExTRI, GEREDB, NTNU.Curated, PAZAR, DoRothEA confidence D; PMID 19602589]
5497152 acts on GPR87 [Guide2Pharma; PMID 17905198, 18466763]

Intercellular roles and location: cell surface, extracellular, intracellular, plasma membrane, plasma membrane transmembrane, receptor, transmembrane